Cannabinoid receptor inverse agonist
KEGG drug group DG01754

Class:
Gastrointestinal agent
DG01705  Anoretic

Members:
D05731  Rimonabant (JAN/USAN/INN)
Otenabant
D09362  Otenabant (USAN/INN)
D09363  Otenabant hydrochloride (USAN)
D09009  Taranabant (USAN/INN)
D09349  Ibipinabant (USAN/INN)
D10314  Giminabant (USAN/INN)
